Ascc1 (MGI:MGI:1916340)
GO-CAM causal activity model. Organism: Mus musculus.

Annotated activities:
- Ascc1 acts causally upstream of or within regulation of DNA-templated transcription [GO_REF:0000008]
- Ascc1 has transcription coactivator activity [GO_REF:0000008]
Other statements:
- Ascc1 (part of transcription regulator complex) [GO_REF:0000008]